Benzene
Xenopus laevis, Comparative Toxicogenomics Database, MeSH D001554

Interactions in context:
- Benzene results in decreased activity of [GRIN1 protein binds to GRIN2A protein] (PMID 11090101)
- Benzene results in decreased activity of [GRIN1 protein binds to GRIN2B protein] (PMID 11090101)
